Caption: Under normoxic condition, ATP production comes from fatty acids and glucose oxidation. Fatty acids is the privileged substrate (70%) used by the heart, its β-oxidation inhibiting glucose oxidation via the Randle cycle. Under ischemic condition, glycolysis becomes the sole ATP-providing pathway. AMPK plays the role of fuel gauge during this phase. Being activated by the resulting increase in AMP/ATP ratio, AMPK is able to promote Glut-4 translocation and PFK-1 stimulation via PFK-2 activation. By stimulating glycolysis, AMPK is expected to be protective for the heart during ischemia. During early reperfusion, the still existing activated AMPK phosphorylates and inactivates ACC, inducing fatty acid entry into mitochondria. This favors fatty acid oxidation to become again the principal source for ATP production (80–90%). The concomitant stimulation of glycolysis and fatty acid oxidation should induce the uncoupling of glycolysis and glucose oxidation, and, so, the detrimental production of protons.
Paper: AMPK: Lessons from transgenic and knockout animals. Benoit Viollet, et al. Front Biosci (Landmark Ed). ;14:19-44. PMC2666987, F5a
Pathway figure: AMPK: Lessons from transgenic and knockout animals
